Organism: Mus musculus
Assembly: Homohexamer

Components:
1. Tnn (Tenascin-N, UniProt Q80Z71), 6 copies

Evidence: biological system reconstruction evidence based on inference from background scientific knowledge used in manual assertion (ECO:0005547)
References: PMID 12812753, PMID 20541035, PMID 12845616, PMID 14709716, PMID 17395156, PMID 25793574

Complex: Tenascin-W complex
Complex Portal accession: CPX-1013
Also called: Tenascin W complex

A matricellular glycoprotein complex of the extracellular matrix found in a range of tissues, predominantly neuronic and bone tissues. Expression is highly controlled and more prominent in developing embryos than adult tissues. Involved in neurite outgrowth, cell adhesion and cell migration. Appears to be a marker for transformed cells in adult tumors, esp the stroma of most solid tumors and blood vessels of gliomas where it displays pro-angiogenic activity.

Properties: Dimer of tetramers forming six-armed structures, called hexabrachions. Subunits are disulphide-linked to each other within their N-terminal domains.

Gene Ontology: regulation of bone development (GO:1903010); positive regulation of sprouting angiogenesis (GO:1903672); regulation of smooth muscle tissue development (GO:1905899); positive regulation of neuron projection development (GO:0010976); integrin binding (GO:0005178); tenascin complex (GO:0090733); regulation of cell adhesion (GO:0030155); regulation of cell migration (GO:0030334); extracellular matrix structural constituent (GO:0005201); extracellular matrix (GO:0031012)